Data on one enzyme class from the literature (BRENDA)
Reaction: (8S)-3',8-cyclo-7,8-dihydroguanosine 5'-triphosphate = cyclic pyranopterin phosphate + diphosphate
Substrates and products in Escherichia coli: (8S)-3',8-cyclo-7,8-dihydroguanosine 5'-triphosphate -> cyclic pyranopterin phosphate + diphosphate [Hover 2015a]; (8S)-3',8-cyclo-7,8-dihydroguanosine-P[CH2]PP -> cyclic pyranopterin phosphate + diphosphate [Hover 2015b]
Inhibitors (-) in Escherichia coli: (8S)-3',8-cyclo-7,8-dihydroguanosine 5'-P-CH2-PP (compound is converted to an analogue of the MoaC reaction intermediate and causes mechanism-based inhibition. the reaction product harbors an acid-labile triaminopyrimidinone base without an established pyranopterin structure and forms a tight complex with MoaC likely through a covalent linkage) [Hover 2015b]
KM in Escherichia coli: 0.00021 mM for (8S)-3',8-cyclo-7,8-dihydroguanosine 5'-triphosphate (His-tagged wild-type, pH not specified in the publication, temperature not specified in the publication) [Hover 2015a]; 0.00025 mM for (8S)-3',8-cyclo-7,8-dihydroguanosine 5'-triphosphate (wild-type, pH not specified in the publication, temperature not specified in the publication) [Hover 2015a]; 0.001 mM for (8S)-3',8-cyclo-7,8-dihydroguanosine 5'-triphosphate (mutant K51A, pH not specified in the publication, temperature not specified in the publication) [Hover 2015a]; 0.0016 mM for (8S)-3',8-cyclo-7,8-dihydroguanosine 5'-triphosphate (mutant H77A, pH not specified in the publication, temperature not specified in the publication) [Hover 2015a]; 0.0024 mM for (8S)-3',8-cyclo-7,8-dihydroguanosine 5'-triphosphate (mutant E112A, pH not specified in the publication, temperature not specified in the publication) [Hover 2015a]; 0.0043 mM for (8S)-3',8-cyclo-7,8-dihydroguanosine 5'-triphosphate (mutant E114A, pH not specified in the publication, temperature not specified in the publication) [Hover 2015a]
kcat in Escherichia coli: 0.00002 s-1 for (8S)-3',8-cyclo-7,8-dihydroguanosine 5'-triphosphate (mutant K51A, pH not specified in the publication, temperature not specified in the publication) [Hover 2015a]; 0.00004 s-1 for (8S)-3',8-cyclo-7,8-dihydroguanosine 5'-triphosphate (mutant E114A, pH not specified in the publication, temperature not specified in the publication) [Hover 2015a]; 0.00004 s-1 for (8S)-3',8-cyclo-7,8-dihydroguanosine 5'-triphosphate (mutant H77A, pH not specified in the publication, temperature not specified in the publication) [Hover 2015a]; 0.00005 s-1 for (8S)-3',8-cyclo-7,8-dihydroguanosine 5'-triphosphate (mutant E112A, pH not specified in the publication, temperature not specified in the publication) [Hover 2015a]; 0.0088 s-1 for (8S)-3',8-cyclo-7,8-dihydroguanosine 5'-triphosphate (wild-type, pH not specified in the publication, temperature not specified in the publication) [Hover 2015a]; 0.0093 s-1 for (8S)-3',8-cyclo-7,8-dihydroguanosine 5'-triphosphate (His-tagged wild-type, pH not specified in the publication, temperature not specified in the publication) [Hover 2015a]
Function in Escherichia coli: physiological function (expression of genes moaABC of Escherichia coli results in accumulation of a pteridine named compound Z, an intermediate in biosynthesis of molydopterin. The carbon atoms of a pentose or pentulose are diverted to the ring atoms C6 and C7 and to the side chain atoms C2', C3' and C4' of compound Z. Carbon atom C1' of compound Z is derived from carbon atom C8 of a guanine derivative) [Rieder 1998]; physiological function (in molybdopterin biosynthesis, a guanosine derivative serves as the initial biosynthetic precursor. Both the ribose and ring carbon atoms of the guanosine are utilized in this synthesis. The C-8 carbon of the guanosine precursor is retained and incorporated as the first carbon of the molybdopterin side chain) [Wuebbens 1995]; physiological function (the physiological function of MoaA is the conversion of GTP to (8S)-3',8-cyclo-7,8-dihydroguanosine 5'-triphosphate (GTP 3?,8-cyclase), and that of MoaC is to catalyze the rearrangement of (8S)-3',8-cyclo-7,8-dihydroguanosine 5'-triphosphate into cyclic pyranopterin) [Hover 2015a]
Variants in Escherichia coli: D128A (less than 1% of wild-type activity) [Hover 2015a]; D17A (about 30% of wild-type activity) [Hover 2015a]; E112A (less than 1% of wild-type activity) [Hover 2015a]; E114A (less than 1% of wild-type activity) [Hover 2015a]; H77A (less than 1% of wild-type activity) [Hover 2015a]; K131A (less than 1% of wild-type activity) [Hover 2015a]; K21A (about 18% of wild-type activity) [Hover 2015a]; K51A (less than 1% of wild-type activity) [Hover 2015a]
Reaction and mechanism in Mycobacterium tuberculosis: GTP = cyclic pyranopterin phosphate + diphosphate (mechanisms proposed for the first step of the Moco biosynthesis pathway, overview) [Srivastava 2013]
Natural substrates and products in Mycobacterium tuberculosis: GTP -> cyclic pyranopterin phosphate + diphosphate [Srivastava 2012, Srivastava 2013]; the GTP molecule first binds to MoaA and an intermediate formamidopyrimidine-type compound is generated which is subsequently used by MoaC. MoaC catalyzes the release of diphosphate from the formamidopyrimidine-type compound and the formation of the cyclic phosphate of precursor Z, which is formed either via the formation of intermediate compound E (formamido-type) or PBM (pteridinebenzomonophosphate) [Srivastava 2013]
Substrates and products in Mycobacterium tuberculosis: molecular docking studies with probable ligands suggests that pteridinebenzomonophosphate is the most likely ligand. Molybdenum cofactor biosynthesis protein A1, MoaA1, and MoaC2 interact with each other in a complex and do not act independently of each other, homology modeling of MoaA1 complexed with MoaC2 and protein-protein interaction analysis, detailed docking study, overview [Srivastava 2013]
Subunits in Mycobacterium tuberculosis: x * 17500, MoaC2 [Srivastava 2012]; dimer (2 * 17500, MoaC2 functional form) [Srivastava 2013]; hexamer (MoaC2 mainly forms hexamers, which are not functional) [Srivastava 2013]; tertiary and quaternary structures of MoaC2, detailed overview [Srivastava 2013]
Molecular weight in Mycobacterium tuberculosis: 17500 Da (x * 17500, MoaC2) [Srivastava 2012]; 17500 Da (2 * 17500, MoaC2 functional form) [Srivastava 2013]
Crystal structure in Mycobacterium tuberculosis: purified recombinant His-tagged enzyme, hanging drop vapour diffusion method, mixing of 0.003 ml of 10.5 mg/ml protein solution with 0.0015 ml reservoir solution containing 0.025 M potassium sodium tartrate tetrahydrate, pH 8.0, and equilibration against 1 ml reservoir solution, 15 days, X-ray diffraction structure determination and analysis at 3.0 A resolution, molecular replacement calculations [Srivastava 2012]; purified recombinant MoaC2s in apo form, X-ray diffraction structure determination and analysis at 2.2-2.5 A resolution [Srivastava 2013]
Cloning in Mycobacterium tuberculosis: gene Rv0864, recombinant expression of His-tagged enzyme in Escherichia coli strain BL21(DE3) [Srivastava 2012]
Purification in Mycobacterium tuberculosis: recombinant His-tagged enzyme from Escherichia coli strain BL21(DE3) to homogeneity by nickel affinity chromatography and gel filtration [Srivastava 2012]
Substrates and products in Sulfurisphaera tokodaii: the formation of the cyclic pyranopterin monophosphate from GTP is catalyzed by MaoA and requires the action of MoaC [Yoshida 2008]
Activators (+) in Sulfurisphaera tokodaii: the formation of the cyclic pyranopterin monophosphate from GTP is catalyzed by MaoA and requires the action of MoaC [Yoshida 2008]
Subunits in Sulfurisphaera tokodaii: hexamer [Yoshida 2008]
Crystal structure in Sulfurisphaera tokodaii: sitting-drop method, hanging-drop vapour-diffusion method, at room temperature [Yoshida 2008]
Substrates and products in Thermus thermophilus: the formation of the cyclic pyranopterin monophosphate from GTP is catalyzed by MaoA and requires the action of MoaC [Kanaujia 2010]
Activators (+) in Thermus thermophilus: the formation of the cyclic pyranopterin monophosphate from GTP is catalyzed by MaoA and requires the action of MoaC [Kanaujia 2010]
Subunits in Thermus thermophilus: hexamer [Kanaujia 2010]
Crystal structure in Thermus thermophilus: GTP-bound crystal structure [Kanaujia 2010]
Natural substrates and products in Mycobacterium tuberculosis H37Rv: GTP -> cyclic pyranopterin phosphate + diphosphate [Srivastava 2012, Srivastava 2013]; the GTP molecule first binds to MoaA and an intermediate formamidopyrimidine-type compound is generated which is subsequently used by MoaC. MoaC catalyzes the release of diphosphate from the formamidopyrimidine-type compound and the formation of the cyclic phosphate of precursor Z, which is formed either via the formation of intermediate compound E (formamido-type) or PBM (pteridinebenzomonophosphate) [Srivastava 2013]
Substrates and products in Mycobacterium tuberculosis H37Rv: molecular docking studies with probable ligands suggests that pteridinebenzomonophosphate is the most likely ligand. Molybdenum cofactor biosynthesis protein A1, MoaA1, and MoaC2 interact with each other in a complex and do not act independently of each other, homology modeling of MoaA1 complexed with MoaC2 and protein-protein interaction analysis, detailed docking study, overview [Srivastava 2013]
Expression in Homo sapiens: the first two enzymes of the molybdopterin biosynthesis pathway are encoded by the MOCS1 locus in humans. Isoform MOCS1A and isoform MOCS1B form a complex that catalyzes the conversion of 5'-GTP to cyclic pyranopterin monophosphate. They are encoded by an apparently bicistronic MOCS1AMOCS1B transcript which bypasses the normal termination nonsense codon of MOCS1A resulting in fusion of the MOCS1A and MOCS1B open reading frames. The bicistronic form of MOCS1 mRNA is likely to only produce MOCS1A protein and suggests that MOCS1B is translated only as a fusion with MOCS1A [Gray 2000]
Substrates and products in Thermus thermophilus HB8 / ATCC 27634 / DSM 579: the formation of the cyclic pyranopterin monophosphate from GTP is catalyzed by MaoA and requires the action of MoaC [Kanaujia 2010]
Substrates and products in Sulfurisphaera tokodaii 7: the formation of the cyclic pyranopterin monophosphate from GTP is catalyzed by MaoA and requires the action of MoaC [Yoshida 2008]

Enzyme: EC 4.6.1.17: cyclic pyranopterin monophosphate synthase.
Class: Lyases > Phosphorus-oxygen lyases > Phosphorus-oxygen lyases (only sub-subclass identified to date)
Synonyms: cnx3, cyclic pyranopterin monophosphate synthase accessory protein, MoaC, MoaC2, Moco-biosynthesis protein, MOCS1B, molybdenum cofactor biosynthesis protein C, ST0472
MetaCyc pathways: molybdopterin biosynthesis
BRENDA pathways: molybdenum cofactor biosynthesis
Protein in Escherichia coli: studied in [Rieder 1998, Wuebbens 1995, Hover 2015b]; moaC (P0A738) [Hover 2015a]
Names used in Escherichia coli: MoaC [Rieder 1998, Hover 2015a, Hover 2015b]; cyclic pyranopterin monophosphate synthase accessory protein [Hover 2015a]
Protein in Mycobacterium tuberculosis: moaC2 (P9WJR7) (gene Rv0864) [Srivastava 2012]; moaC2 (P9WJR7) (MoaC2; gene Rv0864) [Srivastava 2013]
Names used in Mycobacterium tuberculosis: MoaC2 [Srivastava 2012, Srivastava 2013]; molybdenum cofactor biosynthesis protein C [Srivastava 2012, Srivastava 2013]; Moco-biosynthesis protein [Srivastava 2013]
Protein in Sulfurisphaera tokodaii: moaC (Q975D5) [Yoshida 2008]
Names used in Sulfurisphaera tokodaii: MoaC (the formation of the cyclic pyranopterin monophosphate from GTP is catalyzed by MaoA and requires the action of MoaC) [Yoshida 2008]; ST0472 [Yoshida 2008]
Protein in Thermus thermophilus: studied in [Kanaujia 2010]
Names used in Thermus thermophilus: MoaC (the formation of the cyclic pyranopterin monophosphate from GTP is catalyzed by MaoA and requires the action of MoaC) [Kanaujia 2010]
Protein in Mycobacterium tuberculosis H37Rv: moaC2 (P9WJR7) (gene Rv0864) [Srivastava 2012]; moaC2 (P9WJR7) (MoaC2; gene Rv0864) [Srivastava 2013]
Protein in Homo sapiens: MOCS1 (Q9NZB8) [Gray 2000]
Names used in Homo sapiens: MOCS1B [Gray 2000]
Protein in Thermus thermophilus HB8 / ATCC 27634 / DSM 579: studied in [Kanaujia 2010]
Protein in Sulfurisphaera tokodaii 7: moaC (Q975D5) [Yoshida 2008]

References:
[Kanaujia 2010] Kanaujia, S.P.; Jeyakanthan, J.; Nakagawa, N.; Balasubramaniam, S.; Shinkai, A.; Kuramitsu, S.; Yokoyama, S.; Sekar, K. Structures of apo and GTP-bound molybdenum cofactor biosynthesis protein MoaC from Thermus thermophilus HB8 (2010), Acta Crystallogr. Sect. D, 66, 821-833.
[Yoshida 2008] Yoshida, H.; Yamada, M.; Kuramitsu, S.; Kamitori, S. Structure of a putative molybdenum-cofactor biosynthesis protein C (MoaC) from Sulfolobus tokodaii (ST0472) (2008), Acta Crystallogr. Sect. F, 64, 589-592.
[Rieder 1998] Rieder, C.; Eisenreich, W.; O'Brien, J.; Richter, G.; Götze, E.; Boyle, P.; Blanchard, S.; Bacher, A.; Simon, H. Rearrangement reactions in the biosynthesis of molybdopterin - an NMR study with multiply 13C/15N labelled precursors (1998), Eur. J. Biochem., 255, 24-36.
[Wuebbens 1995] Wuebbens, M.M.; Rajagopalan, K.V. Investigation of the early steps of molybdopterin biosynthesis in Escherichia coli through the use of in vivo labeling studies (1995), J. Biol. Chem., 270, 1082-1087.
[Srivastava 2012] Srivastava, S.; Srivastava, V.K.; Arora, A.; Pratap, J.V. Overexpression, purification, crystallization and preliminary X-ray analysis of putative molybdenum cofactor biosynthesis protein C (MoaC2) from Mycobacterium tuberculosis H37Rv (2012), Acta Crystallogr. Sect. F, 68, 687-691.
[Srivastava 2013] Srivastava, V.K.; Srivastava, S.; Srivastava, S.; Arora, A.; Pratap, J.V. Structural insights into putative molybdenum cofactor biosynthesis protein C (MoaC2) from Mycobacterium tuberculosis H37Rv (2013), PLoS ONE, 8, e58333.
[Hover 2015a] Hover, B.M.; Tonthat, N.K.; Schumacher, M.A.; Yokoyama, K. Mechanism of pyranopterin ring formation in molybdenum cofactor biosynthesis (2015), Proc. Natl. Acad. Sci. USA, 112, 6347-6352.
[Gray 2000] Gray, T.A.; Nicholls, R.D. Diverse splicing mechanisms fuse the evolutionarily conserved bicistronic MOCS1A and MOCS1B open reading frames (2000), RNA, 6, 928-936.
[Hover 2015b] Hover, B.M.; Lilla, E.A.; Yokoyama, K. Mechanistic investigation of cPMP synthase in molybdenum cofactor biosynthesis using an uncleavable substrate analogue (2015), Biochemistry, 54, 7229-7236 .